Myrcene (cpd03619) in ModelSEED biochemistry

formula C10H16, charge 0, mass 136.0; SMILES C=CC(=C)CCC=C(C)C; InChIKey UAHWPYUMFXYFJY-UHFFFAOYSA-N

Synonyms: 7-methyl-3-methylene-1,6-octadiene; 7-methyl-3-methyleneocta-1,6-diene; 7-methyl-3-methylideneocta-1,6-diene; beta-Myrcene; beta-myrcene

KEGG C06074; MetaCyc CPD-4888; ChEBI 17221

Formed in:
- Geranyldiphosphate => PPi + Myrcene (rxn01471, EC 4.2.3.15)
- (+)-Linalool <=> H2O + Myrcene (rxn16548, EC 4.2.1.127)
- (E)-geranyl phosphate => PPi + Myrcene (rxn39101)
Consumed in:
- Myrcene + hemigossypolone <=> 3 H+ + HH2 (rxn25421)
- Myrcene + hemigossypolone <=> 3 H+ + HH3 (rxn25422)
- Myrcene + hemigossypolone-6-methyl ether <=> 3 H+ + HB2 (rxn25426)
- Myrcene + hemigossypolone-6-methyl ether <=> 3 H+ + HB3 (rxn25427)
- Myrcene + Acceptor + hemigossypolone <=> HH3 + Donor-H2 (rxn43067)
- O2 + Myrcene + Reduced flavin <=> H2O + H+ + Flavin + (+)-ipsdienol (rxn43481, EC 1.14.14.31)
- O2 + Myrcene + Reduced flavin <=> H2O + H+ + Flavin + (-)-ipsdienol (rxn44321)
- Myrcene + Acceptor + hemigossypolone-6-methyl ether <=> HB3 + Donor-H2 (rxn46647)
- Myrcene + Acceptor + hemigossypolone <=> HH2 + Donor-H2 (rxn46912)
- Myrcene + Acceptor + hemigossypolone-6-methyl ether <=> HB2 + Donor-H2 (rxn48127)
- O2 + Myrcene + reduced [NADPH--hemoprotein reductase] <=> H2O + H+ + (+)-ipsdienol + oxidized [NADPH--hemoprotein reductase] (rxn49605)